A lipid-related gene of Arabidopsis thaliana (LIPID MAPS Proteome Database).

Summary: Gene encoding ADP-ribosylation factor and similar to other ARFs and ARF-like proteins. A member of ARF GTPase family. Arabidopsis has 21 known members, known to be essential for vesicle coating and uncoating and functions in GTP-binding. The gene is shown to play a role in cell division, cell expansion and cellulose production using antisense construct.
Enzyme Regulation: Activated by AGD10. {ECO:0000269 PubMed:16731582}.
Function: GTP-binding protein involved in protein trafficking; may modulate vesicle budding and uncoating within the Golgi apparatus.
Similarity: Belongs to the small GTPase superfamily. Arf family. {ECO:0000305}.
Subcellular Location: Golgi apparatus.
KEGG pathways: Endocytosis
Reactome pathways: COPI Mediated Transport; Clathrin derived vesicle budding; Synthesis of PIPs at the Golgi membrane
GO function: GTP binding (ISS); phospholipase activator activity (TAS)
GO process: positive regulation of catalytic activity (TAS); protein transport (IEA); small GTPase mediated signal transduction (IEA); vesicle-mediated transport (IEA)
GO component: Golgi apparatus (IDA); plasma membrane (IDA); vacuole (IDA)
Domains: P-loop containing nucleoside triphosphate hydrolase; Small GTP-binding protein domain; Small GTPase superfamily, ARF type; Small GTPase superfamily, ARF/SAR type

Together, these records describe ARF1, ADP-ribosylation factor 1 (Arabidopsis thaliana).